Relations of Homo sapiens TIMM17B in Comparative Toxicogenomics Database, through Pathway Commons
Pathway Commons computed the links between genes from records about chemicals. Many just mean that two genes share a chemical or a treatment in the cited papers.

TIMM17B is affected by CGP 52608 [PMID 28238834]; N(alpha)-methyl-L-tryptophan [PMID 31054353]; acetylsalicylic acid [PMID 11906190]; atrazine [PMID 22378314]; benzo[a]pyrene [PMID 27901495]; cadmium dichloride [PMID 25596134]; chloroacetaldehyde [PMID 25596134]; cidofovir anhydrous [PMID 25596134]; cisplatin [PMID 25596134]; clodronic acid [PMID 25596134]; cobalt dichloride [PMID 19376846, 24386269]; doxorubicin [PMID 29803840]; ifosfamide [PMID 25596134]; temozolomide [PMID 31758290]; urethane [PMID 28818685]; valproic acid [PMID 29154799].
TIMM17B is in a complex with RORA.